Organism: Homo sapiens

Regulation collected from pathway and interaction resources:
- Signalling regulators without a cited paper, each acts on [this gene product]: CDK2 [HPRD, PhosphoSite, iPTMnet]
- AR (Androgen receptor) regulates transcription of [this gene product] [HTRIdb; PMID 20610535]
- FOXP3 (Forkhead box protein P3) regulates transcription of [this gene product] [HTRIdb; PMID 20554955]
- Phosphorylation at Ser48 by CDK2 [HPRD, PhosphoSite]
- Binding partners, no direction known: CKAP5 [HINT, IntAct; PMID 26496610, 30217970, 33961781, 35271311]; CLIP1 [HINT, LMPID; PMID 21646404]

Intercellular roles and location: intracellular

Target: SLAIN2
Identifier: Q9P270
Protein name: SLAIN motif-containing protein 2